Automatic matches of the figure's words to Homo sapiens gene names (unchecked): CASP9, IL1B, PRKACA, ADCYAP1, ACHE, MAOA, HTR2A, JUN, MMP1, MAP2K4, CHRM3, CHRM5, BAX, ADRA1A, CASP3, CYP1A1, GSK3B, RELA, CHRM1, GABRA2, F2, CYP3A4, TGFB1, PPARG, SELE, GABRB3, CHRM4, DRD1, ADRB2, CYP1A2, NOS2, SLC6A4, RXRA, NOS3, CHRM2, CHRNA2, ADRA2C, GRIA2, PIK3CG, ADRB1, HSP90AB1, PPP3CA, GSTM1, GABRA1, OPRM1, PTGS2, NFKBIA, CHRNA7, PSMD3, ALOX5, BCL2, AKT1, RXRG, PRSS1, SLC6A3, CACNA1S, IFNG

Caption: Predicted pathway and gene network in the treatment of AD with Jiawei Qifuyin. Red Circle: the KEGG signaling pathway. Blue bar: the protein related to the pathway. The area of the two nodes is related to the degree value, and the higher the degree value, the larger the area
Paper: Jiawei Qifuyin Enhances Immunity and Improves Cognitive Impairment in APP/PS1 Mice Through Modulation of Neuroinflammatory Pathways. Jiahua Cheng, et al. J Inflamm Res. 2024;17(NA). PMC11583782, F1
Pathway figure: Predicted pathway and gene network in the treatment of AD with Jiawei Qifuyin
